MNXR207133: reaction in the MetaNetX namespace

Reaction: D-3-Hydroxydodecanoyl-ACP (MNXM1563649) = (2E)-Dodecenoyl-ACP (MNXM1563650) + H2O (WATER)
Not balanced or not checked.

The same reaction in each source database:
- VMH r0770: D-3-Hydroxydodecanoyl-ACP => Water + (2E)-Dodecenoyl-ACP
